SPModule-TREM1-DAP12
Organism: Homo sapiens
Type: Gene Ontology causal activity model

Activities in causal order:
1. receptor ligand activity, enabled by PGLYRP1 [direct assay: PMID 25595774]
   occurs in: extracellular region [PMID 25595774]
   directly positively regulates (+) step 5 (TREM1 transmembrane signaling receptor activity) [direct assay: PMID 25595774]

2. receptor ligand activity, enabled by HMGB1 [direct assay: PMID 17568691]
   occurs in: extracellular region [PMID 25595774]
   directly positively regulates (+) step 5 (TREM1 transmembrane signaling receptor activity) [direct assay: PMID 17568691]

3. receptor ligand activity, enabled by HSPA1A [direct assay: PMID 17568691]
   occurs in: extracellular region [PMID 17568691]
   directly positively regulates (+) step 5 (TREM1 transmembrane signaling receptor activity) [direct assay: PMID 17568691]

4. receptor decoy activity, enabled by TREM1 [direct assay: PMID 26561551]
   occurs in: extracellular region [PMID 26561551]
   directly negatively regulates (-) step 5 (TREM1 transmembrane signaling receptor activity)

5. transmembrane signaling receptor activity, enabled by TREM1 [direct assay: PMID 17098818]
   occurs in: cell surface [PMID 17098818]
   directly positively regulates (+) step 6 (TYROBP molecular adaptor activity)

6. molecular adaptor activity, enabled by TYROBP [direct assay: PMID 10799849]
   input: TREM1 [PMID 10799849]
   occurs in: cell surface [PMID 10799849]
   directly positively regulates (+) step 7 (SYK kinase activity)

7. kinase activity, enabled by SYK [direct assay: PMID 9490415]

Gene products: HMGB1, HSPA1A, PGLYRP1, SYK, TREM1, TYROBP